ARR3 (SGD:S000006405)
Organism: Saccharomyces cerevisiae S288C
Type: Gene Ontology causal activity model

Annotated activities:
- ARR3 has antimonite transmembrane transporter activity [PMID 20655873]
- ARR3 has antiporter activity [PMID 21447319]
- ARR3 has arsenite transmembrane transporter activity [PMID 24291645]
- ARR3 acts in arsenite transport [PMID 24291645]
- ARR3 acts in antimonite transmembrane transport [PMID 20655873]
Other statements:
- ARR3 (located in plasma membrane) [PMID 20655873]